# SO3277 regulon

Organism: Shewanella sp MR-7
Source: RegPrecise 3
Regulator type: Transcription factor
Regulation mode: repressor
Size: 3 genes in 2 operons
Method: comparative genomics reconstruction; positions are relative to the first gene's start codon

Regulated operons:
- SO3278-SO3279. Sites: AATAGACTAGACAGTCTAGT at -88 (score 6.7); ACTAGACTAGCAAGTCTAGT at -60 (score 6.5). Genes: SO3278 (Shewmr7_1316): RND family efflux transporter MFP subunit; SO3279 (Shewmr7_1315): acriflavine/multidrug efflux protein, AcrB/AcrD/AcrF family.
- SO3277. Sites: ACTAGACTTGCTAGTCTAGT at -97 (score 6.5); ACTAGACTGTCTAGTCTATT at -69 (score 6.7). Genes: SO3277 (Shewmr7_1317): Transcriptional regulator, TetR family.

Biological process: Multidrug resistance
Regulator family: TetR
Regulator locus tag: Shewmr7_1317
Regulog: SO3277 - Shewanellaceae
